Pathway figure: Effect of Mangiferin on the Nrf2/ARE Detoxification Pathway
Paper: Mangiferin and Cancer: Mechanisms of Action. Fuchsia Gold-Smith, et al. Nutrients. 2016 Jul;8(7):396. PMC4963872, F5
Possible Mus musculus genes, matched automatically to the figure's text: Keap1, 106821731, Maf
